H2AC21 (Homo sapiens): relations recorded in Comparative Toxicogenomics Database
Pathway Commons computed the links between genes from records about chemicals. Many just mean that two genes share a chemical or a treatment in the cited papers.

H2AC21 is affected by (+)-catechin [PMID 24763279]; (-)-epigallocatechin 3-gallate [PMID 22079256]; 2,2',4,4',5,5'-hexachlorobiphenyl [PMID 23146750]; 2,2',4,4'-Tetrabromodiphenyl ether [PMID 31675489]; 2,3,7,8-tetrachlorodibenzodioxine [PMID 21570461, 22574217]; 2,4,6-tribromophenol [PMID 31675489]; 2,4-dibromophenyl 2,4,6-tribromophenyl ether [PMID 31675489]; 2-palmitoylglycerol [PMID 37199045]; 3,3',5,5'-tetrabromobisphenol A [PMID 31675489]; CGP 52608 [PMID 28238834]; Dasatinib [PMID 20579391]; Lactic Acid [PMID 30851411]; Licochalcone B [PMID 33647349]; N(alpha)-methyl-L-tryptophan [PMID 31054353]; N-Nitrosopyrrolidine [PMID 32234424]; aflatoxin B1 [PMID 27153756]; all-trans-retinoic acid [PMID 33167477]; bisphenol A [PMID 25181051, 29275510, 31675489, 33376534]; chromium(6+) [PMID 30690063]; cisplatin [PMID 27392435]; cobalt dichloride [PMID 19320972]; copper(II) oxide [PMID 22077320]; copper(II) sulfate [PMID 19549813]; decabromodiphenyl ether [PMID 31675489]; dioxygen [PMID 26516004].
H2AC21 is affected by hydroquinone [PMID 23416264]; lucanthone [PMID 21148553]; methylisothiazolinone [PMID 31629900]; potassium chromate [PMID 22079256, 22714537]; potassium dichromate [PMID 23718831]; propanal [PMID 26079696]; silicon dioxide [PMID 23806026]; sunitinib [PMID 31533062].
H2AC21 is in a complex with RORA.